Ortholog: solute carrier family 4 (sodium borate transporter), member 11
KEGG ortholog K13862
Symbol: SLC4A11, BTR1

Genes in model organisms
* Homo sapiens (human): SLC4A11
* Caenorhabditis elegans (nematode): abts-2, abts-3
* Rattus norvegicus (rat): Slc4a11
